Left side:
- (Z)-(2R)-2-hydroxy-3-butenyl-N-(sulfonatooxy)methanimidothioate: CHEBI:183097; formula C5H7NO5S2, charge -2; SMILES C=C[C@H](O)C/C([S-])=N/OS(=O)(=O)[O-]
Right side:
- goitrin [(S)-goitrin]: CHEBI:80751; formula C5H7NOS, charge 0; SMILES C=C[C@H]1CNC(=S)O1
- sulfate: CHEBI:16189; formula O4S, charge -2; SMILES O=S(=O)([O-])[O-]
Reaction SMILES (left to right): C=C[C@H](O)C/C([S-])=N/OS(=O)(=O)[O-]>>[H][C@]1(C=C)CNC(=S)O1.O=S(=O)([O-])[O-]
Status: approved, chemically balanced.

Literature: PMID:11752388

These participants make up RHEA:69292: (Z)-(2R)-2-hydroxy-3-butenyl-N-(sulfonatooxy)methanimidothioate = goitrin + sulfate
Comment: This reaction can occur spontaneously.
